Pathway: urea degradation
Organism: Cereibacter sphaeroides (strain ATCC 17023 / DSM 158 / JCM 6121 / CCUG 31486 / LMG 2827 / NBRC 12203 / NCIMB 8253 / ATH 2.4.1.) (Rhodobacter sphaeroides)

Class: Nitrogen metabolism

Sub-pathway: CO(2) and NH(3) from urea (urease route)
Step 1 of 1: Urease subunit gamma, gene ureA (RHOS4_19160), UniProt Q9RFF5, EC 3.5.1.5
  urea + 2 H2O + H(+) = hydrogencarbonate + 2 NH4(+) [RHEA:20557]
  Location: Cytoplasm
  Evidence for the pathway: by sequence model
Step 1 of 1: Urease subunit beta, gene ureB (RHOS4_19150), UniProt Q3J151, EC 3.5.1.5
  urea + 2 H2O + H(+) = hydrogencarbonate + 2 NH4(+) [RHEA:20557]
  Location: Cytoplasm
  Evidence for the pathway: by sequence model
Step 1 of 1: Urease subunit alpha, gene ureC (RHOS4_19120), UniProt Q3J154, EC 3.5.1.5
  urea + 2 H2O + H(+) = hydrogencarbonate + 2 NH4(+) [RHEA:20557]
  Cofactors: Ni cation
  Location: Cytoplasm
  Evidence for the pathway: by sequence model
